Pyrroloquinoline quinone biosynthesis in Acinetobacter baumannii (strain AYE)

Class: Cofactor biosynthesis

Member: Coenzyme PQQ synthesis protein A, gene pqqA (ABAYE1882), UniProt B0V498
  Function: Required for coenzyme pyrroloquinoline quinone (PQQ) biosynthesis. PQQ is probably formed by cross-linking a specific glutamate to a specific tyrosine residue and excising these residues from the peptide.
  Evidence for the pathway: by sequence model
Member: Coenzyme PQQ synthesis protein B, gene pqqB (ABAYE1881), UniProt B0V497
  Function: May be involved in the transport of PQQ or its precursor to the periplasm.
  Evidence for the pathway: by sequence model
Member: Pyrroloquinoline-quinone synthase, gene pqqC (ABAYE1880), UniProt B0V496, EC 1.3.3.11
  6-(2-amino-2-carboxyethyl)-7,8-dioxo-1,2,3,4,7,8-hexahydroquinoline-2,4-dicarboxylate + 3 O2 = pyrroloquinoline quinone + 2 H2O2 + 2 H2O + H(+) [RHEA:10692]
  Evidence for the pathway: by sequence model
Member: PqqA binding protein, gene pqqD (ABAYE1879), UniProt B0V495
  Function: Functions as a PqqA binding protein and presents PqqA to PqqE, in the pyrroloquinoline quinone (PQQ) biosynthetic pathway.
  Evidence for the pathway: by sequence model
Member: PqqA peptide cyclase, gene pqqE (ABAYE1878), UniProt B0V494, EC 1.21.98.4
  [PQQ precursor protein] + S-adenosyl-L-methionine = E-Y cross-linked-[PQQ precursor protein] + 5'-deoxyadenosine + L-methionine + H(+) [RHEA:56836]
  Cofactors: [4Fe-4S] cluster
  Function: Catalyzes the cross-linking of a glutamate residue and a tyrosine residue in the PqqA protein as part of the biosynthesis of pyrroloquinoline quinone (PQQ).
  Evidence for the pathway: by sequence model
